Coenzyme A biosynthesis protein 3 (CAB3, YKL088W, UniProt P36076)

Organism: Saccharomyces cerevisiae S288C
General function: response to salt stress
Specific function: Component of the phosphopantothenoylcysteine decarboxylase (PPCDC) involved in the coenzyme A synthesis.

Pathways:
beta-Alanine metabolism (PW002381); beta-Alanine metabolism (ec00410)

Reactions:
4-Phosphopantothenoylcysteine + hydron => Carbon dioxide + 4'-phosphopantetheine

Metabolites:
4-Phosphopantothenoylcysteine; hydron; Carbon dioxide; 4'-phosphopantetheine

Gene Ontology:
Function: phosphopantothenoylcysteine decarboxylase complex; phosphopantothenoylcysteine decarboxylase activity; coenzyme A biosynthetic process; response to salt stress; purine nucleotide binding; CoA-synthesizing protein complex